Glycan: (Gal)1 (Glc)1 (Ser/Thr)1
KEGG glycan G11091

[Properties]
- Mass: 324.3 (Ser/Thr)
- Composition: (Gal)1 (Glc)1 (Ser/Thr)1

[Cross-references]
- CCSD
- :
- 45573
- 45575
- 45577
- GlyTouCan:
- G87251UV
- JCGGDB:
- JCGG-STR025216
